7alpha-OH-DHEA (cpd18028) in ModelSEED biochemistry

formula C19H28O3, charge 0; SMILES C[C@]12CC[C@H](O)CC1=C[C@@H](O)[C@@H]1[C@@H]2CC[C@]2(C)C(=O)CC[C@@H]12; InChIKey OLPSAOWBSPXZEA-JIEICEMKSA-N

Synonyms: (3beta,7alpha)-3,7-dihydroxyandrost-5-en-17-one; 3beta,7alpha-Dihydroxy-5-androstene-17-one; 3beta,7alpha-dihydroxyandrost-5-en-17-one; 7alpha-Hydroxy-DHEA; 7alpha-Hydroxydehydroepiandrosterone

KEGG C18045; ChEBI 81471

Formed in:
- NADPH + O2 + H+ + DHA => H2O + NADP + 7alpha-OH-DHEA (rxn14327, EC 1.14.13.17)
- O2 + DHA + reduced [NADPH--hemoprotein reductase] <=> H2O + H+ + 7alpha-OH-DHEA + oxidized [NADPH--hemoprotein reductase] (rxn52229)
Consumed in:
- NADP + 7alpha-OH-DHEA <=> NADPH + H+ + 3beta-hydroxy-5-androstene-7,17-dione (rxn56715)